Compound: Peptidyl-aminoacyl-tRNA
KEGG compound C05157

Properties:
  Formula: C14H21N2O12PR4(C5H8O6PR)n(C2H2NOR)n

Reactions:
  Aminoacyl-tRNA + Peptidyl-tRNA <=> tRNA + Peptidyl-aminoacyl-tRNA (R04685, EC 2.3.2.12)

Comment:
  Generic compound in reaction hierarchy

Cross-references:
  PubChem: 7574
  ChEBI: 8014
